Reaction: O-sinapoylcholine (MNXM2431) + H2O2 (MNXM732620) = Acceptor (MNXM8975) + 2 H2O (WATER)
Not balanced or not checked.

The same reaction in each source database:
- SABIO-RK: H2O2 + Sinapoylcholine = 2 H2O + Oxidized donor

Names: peroxidase
EC numbers: 1.11.1.7 (peroxidase)
Source identifiers: SABIO-RK 15820
MetaNetX MNXR195203
